# 2,4-Dienoyl-CoA reductase deficiency
KEGG disease H01929
Category: Inherited metabolic disorder, Mitochondrial disease

Dienoyl-CoA reductase (DECR) deficiency with hyperlysinemia is a rare disorder affecting the metabolism of polyunsaturated fatty acids and lysine. Patients are with failure to thrive, developmental delay, lactic acidosis and severe encephalopathy suggestive of a mitochondrial disorder. A causal mutation in NADK2, that encodes the mitochondrial NAD kinase, has been revealed.

[Genes]
- NADK2 (NAD kinase 2, mitochondrial)

[Pathways]
- Nicotinate and nicotinamide metabolism (hsa00760)

[Networks]
- Lysine degradation (nt06036)

[Parent group]
- Disorders of mitochondrial fatty-acid oxidation
- Secondary hyperammonemia
- Mitochondrial disease

[Classification]
- Human diseases in ICD-11 classification > 05 Endocrine, nutritional or metabolic diseases > Metabolic disorders > Inborn errors of metabolism > 5C52  Inborn errors of lipid metabolism
- Pathway-based classification of diseases > Amino acid metabolism > nt06036  Lysine degradation

[Cross-references]
- ICD-11: 5C52.01
- MeSH: C565624
- OMIM: 616034

[References]
- Houten SM et al. Mitochondrial NADP(H) deficiency due to a mutation in NADK2 causes dienoyl-CoA reductase deficiency with hyperlysinemia. Hum Mol Genet 23:5009-16 (2014) doi:10.1093/hmg/ddu218
- Roe CR et al. 2,4-Dienoyl-coenzyme A reductase deficiency: a possible new disorder of fatty acid oxidation. J Clin Invest 85:1703-7 (1990) PMID:2332510
